RHEA:58000: protopanaxadiol-type ginsenoside-3-O-glucoside 2''-O-glucosyltransferase

Enzyme classification: EC 2.4.1.365, protopanaxadiol-type ginsenoside-3-O-glucoside 2''-O-glucosyltransferase
Equation: (20S)-ginsenoside Rh2 + UDP-alpha-D-glucose = (20S)-ginsenoside Rg3 + UDP + H(+)
Participants:
- (20S)-ginsenoside Rh2: CHEBI:77147; formula C36H62O8, charge 0; SMILES CC(C)=CCC[C@](C)(O)[C@H]1CC[C@]2(C)[C@@H]1[C@H](O)C[C@@H]1[C@@]3(C)CC[C@H](O[C@@H]4O[C@H](CO)[C@@H](O)[C@H](O)[C@H]4O)C(C)(C)[C@@H]3CC[C@]12C
- UDP-alpha-D-glucose [UDP-α-D-glucose(2−)]: CHEBI:58885; formula C15H22N2O17P2, charge -2; SMILES O=c1ccn([C@@H]2O[C@H](COP(=O)([O-])OP(=O)([O-])O[C@H]3O[C@H](CO)[C@@H](O)[C@H](O)[C@H]3O)[C@@H](O)[C@H]2O)c(=O)[nH]1
- (20S)-ginsenoside Rg3: CHEBI:67991; formula C42H72O13, charge 0; SMILES CC(C)=CCC[C@](C)(O)[C@H]1CC[C@]2(C)[C@@H]1[C@H](O)C[C@@H]1[C@@]3(C)CC[C@H](O[C@@H]4O[C@H](CO)[C@@H](O)[C@H](O)[C@H]4O[C@@H]4O[C@H](CO)[C@@H](O)[C@H](O)[C@H]4O)C(C)(C)[C@@H]3CC[C@]12C
- UDP [UDP(3−)]: CHEBI:58223; formula C9H11N2O12P2, charge -3; SMILES O=c1ccn([C@@H]2O[C@H](COP(=O)([O-])OP(=O)([O-])[O-])[C@@H](O)[C@H]2O)c(=O)[nH]1
- H(+) [hydron]: CHEBI:15378; formula H, charge 1; SMILES [H+]
Reaction SMILES (left to right): [H][C@]12C[C@@H](O)[C@]3([H])[C@@]([H])([C@@](C)(O)CCC=C(C)C)CC[C@@]3(C)[C@]1(C)CC[C@@]1([H])C(C)(C)[C@@H](O[C@@H]3O[C@H](CO)[C@@H](O)[C@H](O)[C@H]3O)CC[C@]21C.O=C1C=CN([C@@H]2O[C@H](COP(=O)([O-])OP(=O)([O-])O[C@H]3O[C@H](CO)[C@@H](O)[C@H](O)[C@H]3O)[C@@H](O)[C@H]2O)C(=O)N1>>[H][C@]12C[C@@H](O)[C@]3([H])[C@@]([H])([C@@](C)(O)CCC=C(C)C)CC[C@@]3(C)[C@]1(C)CC[C@@]1([H])C(C)(C)[C@@H](O[C@@H]3O[C@H](CO)[C@@H](O)[C@H](O)[C@H]3O[C@@H]3O[C@H](CO)[C@@H](O)[C@H](O)[C@H]3O)CC[C@]21C.O=C1C=CN([C@@H]2O[C@H](COP(=O)([O-])OP(=O)([O-])[O-])[C@@H](O)[C@H]2O)C(=O)N1.[H+]
Status: approved, chemically balanced.
Cross-references: MetaCyc RXN-19699

Enzymes curated in Swiss-Prot (1 proteins, 1 organisms):
- Panax ginseng (Korean ginseng): UGT29, UDP-glucosyltransferase 29 (A0A0A6ZFY4; physiological direction left-to-right; experimental; PMID:25320211, PMID:25769286)

Literature: PMID:25320211, PMID:25769286
